ULK2
Organism: Homo sapiens
Modification: phosphorylation
Protein name: Serine/threonine-protein kinase ULK2

Substrates and sites (the sources may list a subunit or partner of the modifying enzyme):
1. BECN1: Ser30 [PhosphoSite]
2. DENND3: Ser472 [PhosphoSite, SIGNOR; PMID 25925668]; Ser490 [PhosphoSite, SIGNOR; PMID 25925668]
3. ENO1: Ser115 [SIGNOR; PMID 27153534]; Ser282 [SIGNOR; PMID 27153534]
4. FBP1: Ser63 [SIGNOR; PMID 27153534]; Ser88 [SIGNOR; PMID 27153534]
5. HK1: Ser124 [SIGNOR; PMID 27153534]; Ser364 [SIGNOR; PMID 27153534]
6. PFKM: Ser74 [SIGNOR; PMID 27153534]; Ser762 [SIGNOR; PMID 27153534]
7. PIK3C3: Ser249 [PhosphoSite]
8. RPTOR: Ser792 [PhosphoSite]; Ser855 [PhosphoSite]; Ser859 [PhosphoSite]
9. SEC16A: Ser846 [PhosphoSite]
10. STING1: Ser366 [PhosphoSite, REACH, Sparser; PMID 24119841, 29312299]